Gabpb2: innate immunity interactions
Curated in InnateDB. Organism: Mus musculus.

Complex of 3 interactors (physical association; Il7r dna). electrophoretic mobility shift assay, PMID 15361867